Reaction: D-Glyceraldehyde 3-phosphate + D-Apulose 4-phosphate <-> Glycerone phosphate + D-Xylulose 5-phosphate (SABIO-RK)

Actinobacillus succinogenes: apulose-4-phosphate transketolase (EC 2.2.1.13), aptB (A6VKQ3), aptA (A6VKQ4). Source: Functional assignment of multiple catabolic pathways for D-apiose (PMID 29867142).
  D-Glyceraldehyde 3-phosphate + D-Apulose 4-phosphate => D-Xylulose 5-phosphate + Glycerone phosphate; cofactor Thiamine diphosphate; rate law Michaelis-Menten; recombinant; 25 °C; kcat 1.7 ± 0.04 s^-1, concentration(D-Apulose 4-phosphate) 0.0025 M, concentration(Thiamine diphosphate) 0.0001 M, concentration(unknown compound) 5e-07 M, kcat/Km(D-Glyceraldehyde 3-phosphate) 2.9e+04 M^-1 s^-1, Km(D-Glyceraldehyde 3-phosphate) 6e-05 ± 6e-06 M